EC 3.1.2.31: dihydromonacolin L-[lovastatin nonaketide synthase] thioesterase (BRENDA)
MetaCyc pathways: lovastatin biosynthesis

Xu, W.; Chooi, Y.; Choi, J.; Li, S.; Vederas, J.; Da Silva, N.; Tang, Y. Finding the missing link in lovastatin biosynthesis LovG is the thioesterase required for dihydromonacolin L release and lovastatin nonaketide synthase turnover (2013), Angew. Chem. Int. Ed. Engl., 52, 6472-6475 .
Organisms: Aspergillus terreus
Natural substrates and products: dihydromonacolin L-[lovastatin nonaketide synthase] + H2O -> holo-[lovastatin nonaketide synthase] + dihydromonacolin L acid
Cloning: expressed in Escherichia coli BL21(DE3) cells
Names used: LovG